The ATP-binding Cassette (ABC) Superfamily (TC 3.A.1) (part 17 of 20)
============================================================

Transporter Classification Database family. Class 3: Primary Active Transporters; subclass 3.A: P-P-bond-hydrolysis-driven transporters. Superfamily: AAA-ATPase Superfamily. 1075 transport systems.

3.A.1.201.37  ABC protei, MDR1 of 1288 aas with 12 TMSs and a domain order of MCMC. Transports alkaloids (Lefèvre and Boutry 2018).
Example: MDR1 of Coptis japonica [Eukaryota, Viridiplantae]
Substrates: alkaloid
Protein: BAM11099 - BAM11099.1 ABC protein - Coptis japonica - 12 TMS

3.A.1.201.38  Fusion protein with a complete ABC transporter (domain order MCMC) followed by a complete probable phosphate uptake transpoter, a member of the DASS family (TC# 2.A.47). Many fusion proteins of this type are present in the NCBI protein database.
Example: Fusion protein of Pochonia chlamydosporia [Eukaryota, Fungi]
Protein: RZR67818 - RZR67818.1 hypothetical protein I1G_00004942 - Pochonia chlamydosporia 123 - 23 TMS

3.A.1.201.39  Multidrug resistance-1, Mdr1, of 1464 aas and 12 TMSs in a 6 +6 TMS arrangement (domain order: M-C-M-C). Confers resistance to chloroquine (CQ) and primaquine (PQ), but mutations decrease resistance (Kittichai et al. 2018).
Example: Mdr-1 of Plasmodium vivax [Eukaryota, Apicomplexa]
Substrates: drug
Protein: Q672L3 - Mdr1 - Plasmodium vivax - 15 TMS

3.A.1.201.40  Serine protease/ABC transporter B family protein TagA of 1752 aas and 9 putative TMSs with one N-terminal TMS followed by a large hydrophilic region that may correspond to the protease domain, followed by 8 putative TMSs in a 2 + 2 + 2 + 2 TMS arrangement and the ATPase domain. It is required for general cell fate determination at the onset of development andis required for the specification of an initial population of prespore cells in which tagA is expressed. It is also required for normal SDF-2 signaling during spore encapsulation (Good et al. 2003; Cabral et al. 2006).
Example: TagA of Dictyostelium discoideum (Slime mold) [Eukaryota, Dictyosteliales]
Protein: tagA (Q9GTN7) - Serine protease/ABC transporter B family protein tagA - Dictyostelium discoideum (Social amoeba) - 11 TMS - Membrane / Multi-pass membrane protein

3.A.1.201.41  ABC type B transporter of 1207 aas and 12 TMSs. ATP-dependent transporter genes are associated with cystic development (Bai et al. 2020).
Example: ABC transporter of Echinococcus granulosus (tape worm) [Eukaryota, Metazoa]
Protein: CDS16583 - CDS16583.1 ATP binding cassette subfamily B MDR:TAP - Echinococcus granulosus - 11 TMS

3.A.1.201.42  Multidrug resistance protein 1, MDR1, of 1475 aas and 12 TMSs in an M-C-M-C arrangement (Pimpat et al. 2020).
Example: MDR1 of Plasmodium malariae [Eukaryota, Sar]
Substrates: mefloquine, drug
Protein: SBT71645.1 - multidrug resistance protein 1, putative - Plasmodium malariae - 12 TMS

3.A.1.201.43  Probable MDR efflux pump of 1451 aas and 12 TMSs in a MCMC domain arrangement where each M domain has 6 TMSs.
Example: MDR exporter of Marchantia polymorpha (liverwort) [Eukaryota, Viridiplantae]
Protein: PTQ44224 - PTQ44224.1 hypothetical protein MARPO_0021s0082 - Marchantia polymorpha - 12 TMS

3.A.1.201.44  ATP-binding cassette transporter ABCB1, P-glycoprotein, MDR1, of 1339 aas and 12 TMSs. P-glycoprotein inhibitors differently affect Toxoplasma gondii, Neospora caninum and Besnoitia besnoiti proliferation (Larrazabal et al. 2021). These organisms are all obligatory intracellular protozoan parasites, and of them, tariquidar treatment affected proliferation only of B. besnoiti (Larrazabal et al. 2021).
Example: MDR1 of Besnoitia besnoiti [Eukaryota, Sar]
Substrates: drug
Protein: XP_029217353.1 - ATP-binding cassette transporter ABC.B1 - Besnoitia besnoiti - 12 TMS

3.A.1.201.45  ABCB28 homolog of 732 aas and 6 N-terminal TMSs plus a C-terminal ATPase. It may play a role in the Cd2+ stress response, possibly by pumping Cd2+ out of the cell (Zhu et al. 2021).
Example: ABC homolog (M-C) of Digitaria exilis [Eukaryota, Viridiplantae]
Protein: KAF8692671.1 - hypothetical protein HU200_039499 - Digitaria exilis - 4 TMS

3.A.1.201.46  Multidrug resistance protein homolog 49 of 542 aas and 6 or 7 N-terminal TMSs (M-C). The sequence may be incomplete. Over-expression of the Mdr49-like transporter in the brown planthopper, Nilaparvata lugens, confers resistance to imidacloprid (Wang et al. 2021).
Example: 3.A.1.202: The Cystic Fibrosis Transmembrane Conductance Exporter (CFTR) Family (ABCC) [Eukaryota, Opisthokonta, Mdr49-like of Eumeta japonica, the brown planthopper]
Substrates: imidacloprid
Protein: GBP96098.1 - Multidrug resistance protein homolog 49, partial - Eumeta japonica - 5 TMS

3.A.1.201.47  Active peptide/heavy metal cation exporter, MDR4 or ABCB4, of 1365 aas and 7 TMSs in a 1 + 2 + 2 + 2 TMS arrangement, followed by a large hydrophilic ATPase domain; it probably has an M-C domain order (Wunderlich 2022).
Example: MDR4 of Plasmodium falciparum [Eukaryota, Sar]
Substrates: metal cation, peptide
Protein: ABCB4 (O77308) - ABC transporter B family member 4, putative - Plasmodium falciparum (isolate 3D7) - 4 TMS

3.A.1.201.48  Putative solute exporter of 925 aas and 7 TMSs in a 1 + 2 + 2 + 2 TMS arrangement.
Example: Solute exporter of Plasmodium falciparum [Eukaryota, Sar]
Substrates: molecule
Protein: VWP77710.1 - ABC transporter B family member 5, putative - Plasmodium falciparum 3D7 - 4 TMS

3.A.1.201.49  MDR7, ABCB7 active peptide exporter of 1049 aas and 6 TMSs (Wunderlich 2022).
Example: MDR7 of Plasmodium falciparum [Eukaryota, Sar]
Substrates: peptide
Protein: ABCB7 (Q8I5V0) - ABC transporter B family member 7, putative - Plasmodium falciparum (isolate 3D7) - 4 TMS

3.A.1.201.50  The human ABCB5 exists in two forms (812 aas and 1257 aas). The latter full length protein confers resistance to taxanes and anthracyclines (Kawanobe et al., 2012). Resistance and transport were demonstrated for paclitaxel and docetaxel as well. It is present in a number of stem cells that acts as a regulator of cellular differentiation. It is able to mediate efflux from cells of the rhodamine dye and of the therapeutic drug doxorubicin (Frank et al. 2005; Huang et al. 2004). It is specifically present in limbal stem cells, where it plays a key role in corneal development and repair (Frank et al. 2003).
Example: 3.A.1.202: The Cystic Fibrosis Transmembrane Conductance Exporter (CFTR) Family (ABCC) [Eukaryota, Opisthokonta, ABCB5 of Homo sapiens]
Protein: ABCB5 (Q2M3G0) - ATP-binding cassette sub-family B member 5 - Homo sapiens (Human) - 6 TMS - Cell membrane / Multi-pass membrane protein
PMIDs: 12960149, 15760339, 12690205, 15489334, 15205344, 15899824, 16959974, 18772397
Pfam: PF00664, PF00005

3.A.1.201.51  Multidrug resistance protein 1, ABCB1, of 495 aas and 6 TMSs in a 2 + 2 + 2 TMS arrangement. This system confers triclabendazole resistance in Fasciola hepatica and shows dominant inheritance (Beesley et al. 2023).
Example: Eukaryota Metazoa, Platyhelminthes ABCB1 of Fasciola hepatica 3.A.1.202: The Cystic Fibrosis Transmembrane Conductance Exporter (CFTR) Family (ABCC)
Substrates: drug
Protein: THD20368 - THD20368.1 Multidrug resistance protein 1 - Fasciola hepatica - 7 TMS

3.A.1.201.52  ABCB4 of 1275 aas and probably 12 TMSs in a 6 + 6 TMS arrangement. Human ABCB1 and zebrafish (Danio rerio) AbcB4 are functionally homologous multixenobiotic/multidrug (MXR/MDR) efflux transporters that confer the efflux of a broad range of diverse chemical compounds from the cell. These two transporters have different temperature dependencies as expected since Homo is warm blooded while Danio is cold blooded (Luckenbach and Burkhardt-Medicke 2024).
Example: Eukaryota Metazoa, Chordata ABCB4 of Danio rerio (Zebrafish) (Brachydanio rerio)
Substrates: diphenylmethane-4,4'-diisocyanate, xenobiotic
Protein: E7F1E3 - ATP-binding cassette, sub-family B (MDR/TAP), member 4 - Danio rerio (Zebrafish) - 11 TMS - Membrane / Multi-pass membrane protein

3.A.1.201.53  ABC transporter B family member 4 of 1269 aas with 12 TMSs in a M-C-M-C arrangement with each M domain showing 6 TMSs. SbABCB11, similar in sequence to SbABCB4, participates in translocation of cadmium from roots to shoots (Zhang et al. 2025).
Example: Eukaryota Viridiplantae, Streptophyta ABCB11 of Sorghum bicolor 3.A.1.202: The Cystic Fibrosis Transmembrane Conductance Exporter (CFTR) Family (ABCC)
Substrates: cadmium(2+)
Protein: XP_021313046.1 - ABC transporter B family member 4 - Sorghum bicolor - 12 TMS

Subfamily 3.A.1.202: The Cystic Fibrosis Transmembrane Conductance Exporter (CFTR) Family (ABCC)

3.A.1.202.1  Cystic fibrosis transmembrane conductance regulator (CFTR)(also called ABCC7); cyclic AMP-dependent chloride channel; also catalyzes nucleotide (ATP-ADP)-dependent glutathione and glutathione-conjugate flux (Kogan et al., 2003) (may also activate inward rectifying K+ channels). The underlying mechanism by which ATP hydrolysis controls channel opening is described by Gadsby et al., 2006. The most common cause of cystic fibrosis (CF) is defective folding of a cystic fibrosis transmembrane conductance regulator (CFTR) mutant lacking Phe508 (DeltaF508)(Riordan, 2008). The DeltaF508 protein appears to be trapped in a prefolded state with incomplete packing of the transmembrane segments, a defect that can be repaired by direct interaction with correctors such as corr-4a, VRT-325, and VRT-532 (Wang et al., 2007). CFTR interacts directly with MRP4 (3.A.1.208.7) to control Cl- secretion (Li et al., 2007). It has intrinsic adenylate kinase activity that may be of functional importance (Randak and Welsh, 2007). The intact CFTR protein mediates ATPase rather than adenylate kinase activity (Ramjeesingh et al., 2008). Regulated by Na+/H+ exchange regulatory cofactors (NHERF; O14745; TC #8.A.24.1.1) (Seidler et al., 2009). Regulated by protein kinase A and C phosphorylation (Csanády et al., 2010). It is also activated by membrane stretch induced by negative pressures (Zhang et al., 2010).
Example: CFTR of Homo sapiens [Animals]
Substrates: chloride, hydrogencarbonate, glutathione
Protein: CFTR (P13569) - Cystic fibrosis transmembrane conductance regulator - Homo sapiens (Human) - 11 TMS - Early endosome membrane / Multi-pass membrane protein
Structures: 1NBD, 1XMI, 1XMJ, 2BBO, 2BBS, 2BBT, 2PZE, 2PZF, 2PZG, 3GD7, 2LOB, 3ISW, 4WZ6, 5D2D, 5D3E, 5D3F, 5TF7, 5TF8, 5TFA, 5TFB, 5TFC, 5TFD, 5TFF, 5TFG, 5TFI, 5TFJ, 5TGK, 5UAK, 6GJQ, 6GJS, 6GJU, 6GK4, 6GKD, 6HEP, 6MSM, 6O1V, 6O2P, 6RQR
OMIM: 219700, 277180, 602421
PMIDs: 2475911, 1710598, 12853948, 12690205, 1377674, 7518437, 9385646, 10766763, 11707463, 12403779, 15247260, 1378801, 12913074, 12588899, 17053785, 19413330, 19398555, 9517543, 11304524, 1284534, 1695717, 2236053, 1710600, 1284466, 1284468, 1284530, 1284529, 7680525, 7683628, 7683954, 7505694, 7504969, 7522211, 7513296, 7525450, 7520022, 7524913, 7524909, 7517264, 8081395, 7529962, 7539342, 7544319, 8522333, 7537150, 7541273, 7581407, 7543567, 7541510, 8800923, 8829633, 8723693, 8723695, 8956039, 9067761, 9101301, 9222768, 9375855, 9401006, 9443874, 9521595, 9921909, 9736778, 9482579, 9554753, 9452048, 9452054, 9452073, 10651488, 10094564, 18987736
Pfam: PF00664, PF00005

3.A.1.202.2  CFTR of Epithelial ion channel that plays a role in the regulation of epithelial ion and water transport and fluid homeostasis (Bagnat et al. 2010; Navis et al. 2013; Navis and Bagnat 2015). It mediates the transport of chloride ions across the cell membrane. Channel activity is coupled to ATP hydrolysis. The ion channel is also permeable to HCO3-; selectivity depends on the extracellular chloride concentration. CFTR exerts its function in part by modulating the activity of other ion channels and transporters, and it contributes to the regulation of the pH and the ion content of the epithelial fluid layer. Required for normal fluid homeostasis in the gut (Bagnat et al. 2010) and for normal volume expansion of Kupffer's vesicle during embryonic development as well as for normal establishment of left-right body patterning (Navis et al. 2013; Roxo-Rosa et al. 2015). It is also required for normal resistance to infection by Pseudomonas aeruginosa (Phennicie et al. 2010).
Example: 3.A.1.203: The Peroxysomal Fatty Acyl CoA Transporter (P-FAT) Family (ABCD) [Eukaryota, Metazoa, CFTR of Danio rerio (Zebrafish) (Brachydanio rerio)]
Protein: cftr (Q1LX78) - Cystic fibrosis transmembrane conductance regulator - Danio rerio (Zebrafish) (Brachydanio rerio) - 12 TMS - Apical cell membrane / Multi-pass membrane protein
Structures: 5UAR, 5W81

Subfamily 3.A.1.203: The Peroxysomal Fatty Acyl CoA Transporter (P-FAT) Family (ABCD)

3.A.1.203.1  Peroxysomal long chain fatty acyl (LCFA) transporter associated with Zellweger SyndromeAnimalsPMP70 of Homo sapiens
Substrates: fatty acyl-CoA, branched-chain fatty acid, pristanic acid, long-chain fatty acid, bile acid
Protein: ABCD3 (P28288) - ATP-binding cassette sub-family D member 3 - Homo sapiens (Human) - 5 TMS - Peroxisome membrane / Multi-pass membrane protein
OMIM: 170995
PMIDs: 1301993, 1536884, 9521874, 16710414, 15489334, 10551832, 10777694, 10704444, 11248239, 18187866, 19608861
Pfam: PF06472, PF00005

3.A.1.203.2  Peroxysomal long chain fatty acyl (LCFA) Coenzyme A import porterYeastPat1 (758-870 aas; 5 TMSs)/Pat2 (853 aas; 4 TMSs) of Saccharomyces cerevisiae
Substrates: long-chain fatty acyl-CoA

3.A.1.203.3  The peroxysomal long chain fatty acid (LCFA) half transporter, ABCD1 (ALD, the adrenoleukodystrophy protein) (functions as a homodimer and accepts acyl-CoA esters (van Roermund et al. 2008)).
Example: LCFA transporter of Homo sapiens [Animals]
Substrates: long-chain fatty acid
Protein: ABCD1 (P33897) - ATP-binding cassette sub-family D member 1 - Homo sapiens (Human) - 4 TMS - Peroxisome membrane / Multi-pass membrane protein
OMIM: 300100, 300371, 300475
PMIDs: 8441467, 15772651, 15489334, 10551832, 11248239, 8507690, 10777694, 10704444, 9195223, 11748843, 19007248, 18691976, 18669648, 7904210, 7849723, 8040304, 7825602, 7717396, 7581394, 8651290, 8566952, 9452087, 10480364, 10369742, 10737980, 10980539, 11438993, 11810273, 11992258, 15643618
Pfam: PF06472, PF00005

3.A.1.203.4  The BacA (Rv1819c) porter (selective bleomycin and antimicrobial peptides) (essential for maintenance of extended chronic infection) (Domenech et al., 2009). Actinobacteria
Example: BacA of Mycobacterium tuberculosis (Q50614)
Substrates: bleomycin A2
Protein: bacA (Q50614) - Hydrophilic compounds import ATP-binding/permease protein BacA - Mycobacterium tuberculosis (strain CDC 1551 / Oshkosh) - 7 TMS - Cell membrane / Multi-pass membrane protein
PMIDs: 9634230, 12218036
Pfam: PF06472, PF00005

3.A.1.203.5  Peroxisomal importer, Comatose, of substrates for β-oxidation (transports precursors 2,4-dichlorophenoxybutyric acid (2,4-DB) and indole butyric acid (IBA) (Dietrich et al., 2009)).
Example: Comatose of Arabidopsis thaliana (Q94FB9) [Plants]
Substrates: indole-3-butyric acid, long-chain fatty acid
Protein: ABCD1 (Q94FB9) - ABC transporter D family member 1 - Arabidopsis thaliana (Mouse-ear cress) - 1 TMS - Peroxisome membrane / Multi-pass membrane protein
PMIDs: 11706205, 12065405, 11828016, 10617198, 11346655, 11855639, 9490742, 10934020, 11063705, 14963767, 16844736, 17468211, 17322332, 17581114, 18299247
Pfam: PF06472, PF00005

3.A.1.203.6  Peroxisomal long-chain fatty acid importer, PXA1/PXA2 (Lamping et al., 2010; van Roermund et al., 2011)
Example: PXA1/PXA2 of Saccharomyces cerevisiae PXA1 (MC) (P41909) PXA2 (MC) (P34230) [Yeast]
Substrates: long-chain fatty acid, oleic acid
Proteins: PXA1 (P41909) - Peroxisomal long-chain fatty acid import protein 2 - Saccharomyces cerevisiae (strain ATCC 204508 / S288c) (Baker's yeast) - 5 TMS - Peroxisome membrane / Multi-pass membrane protein; PXA2 (P34230) - Peroxisomal long-chain fatty acid import protein 1 - Saccharomyces cerevisiae (strain ATCC 204508 / S288c) (Baker's yeast) - 5 TMS - Peroxisome membrane / Multi-pass membrane protein
PMIDs: 8876235, 8154185, 7941751, 8196765, 8670886, 7597071, 8647887, 8948103, 9169875
Pfam: PF06472, PF00005

3.A.1.203.7  Peroxisomal fatty acid transporter, ABCD2 or ALDRP. Transports C22:0 and different unsaturated very long-chain fatty acids including C24:6 and especially C22:6 (van Roermund et al., 2011).
Example: ABCD2 (M-C) of Homo sapiens (Q9UBJ2) [Animals]
Substrates: fatty acid
Protein: ABCD2 (Q9UBJ2) - ATP-binding cassette sub-family D member 2 - Homo sapiens (Human) - 5 TMS - Peroxisome membrane / Multi-pass membrane protein
PMIDs: 8577752, 9345306, 10329405, 14702039, 15489334, 10551832, 10777694, 10704444, 18772397
Pfam: PF06472, PF00005

3.A.1.203.8  Peroxisomal/chloroplast fatty acyl CoA transporter, ABCD2 (Linka and Esser 2012).
Example: ABCD2 of Arabidopsis thaliana 3.A.1.204: The Eye Pigment Precursor Transporter (EPP) Family (ABCG) [Plants]
Substrates: fatty acyl-CoA
Protein: ABCC2 (Q6NLC1) - ABC transporter D family member 2, chloroplastic - Arabidopsis thaliana (Mouse-ear cress) - 5 TMS - Membrane / Multi-pass membrane protein

3.A.1.203.9  ABCD4, PMP70-related, P70R, PMP69 or PXMP1L of 606 aas. Forms homo- and heterodimers. May be involved in intracellular processing of vitamin B12 (cobalamin), possibly by playing a role in the lysosomal release of vitamin B12 into the cytoplasm. Defects cause Methylmalonic aciduria and homocystinuria type cblJ (MAHCJ), a disorder of cobalamin metabolism characterized by decreased levels of the coenzymes adenosylcobalamin (AdoCbl) and methylcobalamin (MeCbl) (Coelho et al. 2012). The amino treminal region determines the subcellular localization of this and other ABC subfamily D proteins (Kashiwayama et al. 2009). Maybe involved in intracelluar processing of Vitamin D (Sakamoto et al. 2019).
Example: ABCD4 of Homo sapiens [Eukaryota, Metazoa]
Substrates: cobalamin
Protein: ABCD4 (O14678) - Lysosomal cobalamin transporter ABCD4 - Homo sapiens (Human) - 5 TMS - Peroxisome membrane / Multi-pass membrane protein
Structures: 6JBJ

3.A.1.203.10  Long chain fatty acid transporter consisting of a heterodimer of AbcD1 (719 aas) and AbcD2 (694 aas) (Xiong et al. 2010).
Example: AbcD1/AbcD2 of Tetrahymena thermophila [Eukaryota, Intramacronucleata]
Substrates: long-chain fatty acid
Proteins: TTHERM_00836750 (I7MJ28) - ABC transporter N-terminus family protein - Tetrahymena thermophila (strain SB210) - 6 TMS; TTHERM_00564120 (I7LWG7) - ABC transporter N-terminus family protein - Tetrahymena thermophila (strain SB210) - 6 TMS

3.A.1.203.11  Putative fatty acid exporter; homodimer (Moussatova et al. 2008).
Example: YddA (M-C) of E. coli; 561 aas [Bacteria, Proteobacteria]
Substrates: fatty acid
Protein: yddA (P31826) - Inner membrane ABC transporter ATP-binding protein YddA - Escherichia coli (strain K12) - 5 TMS - Cell inner membrane / Multi-pass membrane protein

3.A.1.203.12  ABC transporter, BclA, of 586 aas and 6 TMSs in a 2 + 2 + 2 arrangement in the N-terminus and the ABC domain in the C-terminus. It is a peptide transprter required for bacteroid differentiation. It catalyzes import of peptides called nodule-specific cysteine-rich (NCR) peptides in the symbiotic nodule cells which house the bacteroids. NCR peptides are related to antimicrobial peptides of innate immunity, but they induce the endosymbionts into a differentiated, enlarged, and polyploid state (Guefrachi et al. 2015). BclA is required for the formation of differentiated and functional bacteroids in the nodules of the NCR peptide-producing Aeschynomene legumes. BclA catalyzes import of NCR peptides and provides protection against the antimicrobial activity of these peptides. Moreover, BclA can complement the role of the related BacA transporter of Sinorhizobium meliloti, which has a similar symbiotic function in the interaction with Medicago legumes (Guefrachi et al. 2015).
Example: BclA of Bradyrhizobium sp. ORS 285 [Bacteria, Proteobacteria]
Substrates: peptide
Protein: H0RSU6 - Putative ABC transporter - Bradyrhizobium sp. ORS 285 - 6 TMS

3.A.1.203.13  Glycosomal ABC transporter of 683 aas and 6 N-terminal TMSs followed by the ATPase domain. Insertion into the glycosomal membrane is facilitated by the chaparone/receptor, Pex19 (Yernaux et al. 2006).
Example: Glycosomal ABC half transporter of Trypanosoma brucei [Eukaryota, Kinetoplastida]
Protein: Tb927.4.4050 (Q57Y09) - ABC transporter, putative - Trypanosoma brucei brucei (strain 927/4 GUTat10.1) - 4 TMS

3.A.1.203.14  Glycosomal ABC transporter of 641 aas and 6 N-terminal TMSs followed by the ATPase domain. Insertion into the glycosomal membrane is facilitated by the chaparone/receptor, Pex19 (Yernaux et al. 2006).
Example: ABC half transporter of Trypanosoma brucei [Eukaryota, Kinetoplastida]
Protein: Tb11.02.0630 (Q386J8) - ABC transporter, putative - Trypanosoma brucei brucei (strain 927/4 GUTat10.1) - 6 TMS

3.A.1.203.15  ABCD1 transporter of 766 aas and 6 TMSs. Similar to human patients with X-linked adrenoleukodystrophy (ALD), zebrafish abcd1 mutants have elevated very long chain fatty acid levels, and CNS development was disrupted, with hypomyelination in the spinal cord, abnormal patterning, decreased numbers of oligodendrocytes, and impaired motor function followed by increased cell death (Strachan et al. 2017). Expression of human ABCD1 in zebrafish oligodendrocytes rescued apoptosis in the abcd1 mutant (Strachan et al. 2017).
Example: 3.A.1.204: The Eye Pigment Precursor Transporter (EPP) Family (ABCG) [Eukaryota, Metazoa, ABCD1 of Danio rerio (Zebrafish) (Brachydanio rerio)]
Substrates: long-chain fatty acid
Protein: abcd1 (F1RBC8) - ATP-binding cassette sub-family D member 1 - Danio rerio (Zebrafish) (Brachydanio rerio) - 4 TMS

3.A.1.203.16  
Protein: CAE7359904.1

Subfamily 3.A.1.204: The Eye Pigment Precursor Transporter (EPP) Family (ABCG)

3.A.1.204.1  Eye pigment precursor transporterAnimals, yeastWhite of Drosophila melanogaster
Substrates: 3-hydroxykynurenine, guanine
Protein: w (P10090) - Protein white - Drosophila melanogaster (Fruit fly) - 5 TMS - Membrane / Multi-pass membrane protein
PMIDs: 2109311, 6084717, 11156992, 10731132, 12537572, 10731137, 2503416, 11294610
Pfam: PF01061, PF00005

3.A.1.204.2  Drug resistance transporter, ABCG2 (MXR; ABCP) (human breast cancer resistance protein). It exports haem in haempoietic cells (Latunde-Dada et al., 2006) as well as cytotoxic agents (mitoxantrone, flavopiridol, methotrexate, 7-hydroxymethotrexate, methotrexate diglutamate, topotecan, and resveratrol), fluorescent dyes (Hoechst 33342) and other toxic substances (PhIP and pheophorbide a) (Özvegy-Laczka et al., 2005). It also transports folate and sterols: estradiol, and probably cholesterol, progesterone, testosterone and tamoxifen (Janvilisri et al., 2003; Breedveld et al., 2007). It is a homotetramer (Xu et al., 2004). It forms a homodimer bound via a disulfide bond at Cys-603 which stabilizes the protein against ubiquitin-mediated degradation in proteosomes (Wakabayashi et al., 2007). It has 6 established TMSs with the N- and C- termini inside (Wang et al., 2008). Also called breast cancer resistance protein, BCRP (ABCG) (MDR pump) (exports from human breast cancer cell line MCF-7: miloxantrone, daunorubicin, doxorubicin and rhodamine123). Also transports reduced folates as well as mono-, di- and tri-glutamate derivatives of folic acid and methotrexate (Assaraf et al., 2006).
Example: ABCG2 (ABCP) of Homo sapiens (Q9UNQ0) [Animals, yeast]
Substrates: rhodamine 123, glutathione, amyloid-beta, folic acid, methotrexate, tamoxifen, 2'-(4-ethoxyphenyl)-5-(4-methylpiperazin-1-yl)-2,5'-bibenzimidazole, alvocidib, rosuvastatin, firefly sulfoluciferin, estrone 3-sulfate, prazosin, doxorubicin, cholesterol, resveratrol, mitoxantrone, 17beta-estradiol, testosterone, daunorubicin, progesterone, 7,9-dihydro-1H-purine-2,6,8(3H)-trione, ferroheme b, pheophorbide a
Protein: ABCG2 (Q9UNQ0) - Broad substrate specificity ATP-binding cassette transporter ABCG2 - Homo sapiens (Human) - 7 TMS - Cell membrane / Multi-pass membrane protein
Structures: 5NJ3, 5NJG, 6ETI, 6FEQ, 6FFC, 6HBU, 6HCO, 6HIJ, 6HZM, 6VXF, 6VXH, 6VXI, 6VXJ
OMIM: 603756
PMIDs: 9850061, 9861027, 11306452, 11533706, 12958161, 14702039, 15489334, 9892175, 11590207, 15807535, 15670731, 15769853, 17686774, 12111378, 15618737, 12544509, 15838659
Pfam: PF01061, PF00005

3.A.1.204.3  Putative ABC Transporter WHT-1
Example: WHT-1 of Caenorhabditis elegans (Q11180) [Worm]
Protein: wht-1 (Q11180) - ABC transporter ATP-binding protein/permease wht-1 - Caenorhabditis elegans - 7 TMS - Membrane / Multi-pass membrane protein
PMIDs: 9851916, 17850180
Pfam: PF01061, PF00005

3.A.1.204.4  The plant cuticular wax exporter, CER5 (in the plasma membrane of epidermal cells; secretes wax to the plant surface) (Pighin et al., 2004)Plants CER5 (C-M) of Arabidopsis thaliana (AAU44368)
Substrates: non-polar lipid
Protein: ABCG12 (Q9C8K2) - ABC transporter G family member 12 - Arabidopsis thaliana (Mouse-ear cress) - 6 TMS - Cell membrane / Multi-pass membrane protein
PMIDs: 15499022, 11130712, 14593172, 11346655, 11336252, 17951461, 18299247, 19376835
Pfam: PF01061, PF00005

3.A.1.204.5  The ABCG5 (sterolin-1)/ABCG8 (sterolin-2) heterodimeric neutral sterol (cholesterol and plant sterols) (e.g., sitosterol) (phosphoryl donors ATP > CTP > GTP > UTP) exporter; present in the apical membranes of enterocytes and hepatocytes. Cholesteryl oleate, phosphatidyl choline and enantiomeric cholesterol are poorly transported (mutation of either ABCG5 or ABCG8 cause sitosterolemia and coronary atherosclerosis) (Zhang et al., 2006; Wang et al., 2006)AnimalsABCG5/ABCG8 of Homo sapiens ABCG5 (Q9H222) ABCG8 (Q9H221)
Substrates: 1,2-diacyl-sn-glycero-3-phosphocholine(1+), cholesteryl oleate, cholesterol, sterol, lutein, drug
Proteins: ABCG8 (Q9H221) - ATP-binding cassette sub-family G member 8 - Homo sapiens (Human) - 7 TMS - Membrane / Multi-pass membrane protein; ABCG5 (Q9H222) - ATP-binding cassette sub-family G member 5 - Homo sapiens (Human) - 7 TMS - Membrane / Multi-pass membrane protein
Structures: 5do7
OMIM: 210250, 605459, 605460, 611465
PMIDs: 11099417, 11138003, 11590207, 11452359, 11668628, 15815621, 12111378, 17632509
Pfam: PF01061, PF00005

3.A.1.204.6  The efflux porter for phosphatidylcholine and its analogues as well as toxic alkyl phospholipids, ABCG4 (Castanys-Munoz et al., 2007)Protozoa ABCG4 of Leishmania infantum (A4HWI7)
Substrates: 1,2-diacyl-sn-glycero-3-phosphocholine(1+), cholesterol, ether lipid
Protein: A4HWI7 - ABCG4 - Leishmania infantum - 5 TMS - Membrane / Multi-pass membrane protein
PMIDs: 17572675
Pfam: PF01061, PF00005

3.A.1.204.7  Multidrug resistance efflux pump, AbcG6, causes camptothecin-resistant parasites (Bosedasgupta et al., 2008)EukaryotaAbcG6 of Leishmania donovani (A8WEV1)
Substrates: camptothecin, drug
Protein: A8WEV1 - AbcG6 - Leishmania donovani - 6 TMS - Cell junction / Multi-pass membrane protein
Pfam: PF01061, PF00005

3.A.1.204.8  The epidermal plasma membrane cuticular lipid (wax) exporter, ABCG11 (wbc11); may interact with CER5 (Bird et al., 2007).
Example: ABCG11 of Arabidopsis thaliana (Q8RXN0) [Plants]
Substrates: wax
Protein: ABCG11 (Q8RXN0) - ABC transporter G family member 11 - Arabidopsis thaliana (Mouse-ear cress) - 7 TMS - Cell membrane / Multi-pass membrane protein

3.A.1.204.9  The putative multidrug/pigment exporter, Adp1 (Lamping et al., 2010)
Example: Adp1 (C-M) of Saccharomyces cerevisiae (P25371) [Yeast]
Substrates: biological pigment, drug
Protein: ADP1 (P25371) - Probable ATP-dependent permease - Saccharomyces cerevisiae (strain ATCC 204508 / S288c) (Baker's yeast) - 8 TMS - Endoplasmic reticulum membrane / Multi-pass membrane protein
PMIDs: 1789009, 1626432, 1574125, 17322287, 14562095, 14562106, 16847258, 17563356, 18407956
Pfam: PF01061, PF00005

3.A.1.204.10  AbcH homologue
Example: AbcH homologue of Caernorhabditis elegans (Q18900) [Animals]
Protein: abch-1 (Q18900) - Abc transporter, class h protein 1, partially confirmed by transcript evidence - Caenorhabditis elegans - 7 TMS
PMIDs: 9851916

3.A.1.204.11  AbcG Homologue
Example: AbcG of Physcomitrella patens (A9SCA8) [Plants]
Protein: A9SCA8 - ATP-binding cassette transporter, subfamily G, member 4, group WBC protein PpABCG4 - Physcomitrella patens subsp. patens (Moss) - 7 TMS
PMIDs: 18079367
Pfam: PF01061, PF00005

3.A.1.204.12  The intracellular sterol transporter, ABCG1 (Tarling and Edwards, 2011). Involved in cell signalling, creation of membrane asymmetry and apoptosis (Quazi and Molday, 2011). Promotes cholesterol efflux from macrophages to the mature forms of HDL (HDL2 and HDL3) (Voloshyna and Reiss, 2011). Plays a role in arteriosclerosis (Münch et al. 2012). The diverse functions invarious cell types have been reviewed by Tarling (2013). Many mammals have two isoforms, long and short, but mice have only the short isoform (Burns et al. 2013).
Example: ABCG1 of Homo sapiens (P45844) [Animals]
Substrates: cholesterol
Protein: ABCG1 (P45844) - ATP-binding cassette sub-family G member 1 - Homo sapiens (Human) - 7 TMS - Endoplasmic reticulum membrane / Multi-pass membrane protein
PMIDs: 8659545, 10950923, 11279031, 11162488, 11500512, 10830953, 15489334, 9034316, 10799558, 10639163, 12032171, 11590207, 11350058
Pfam: PF01061, PF00005

3.A.1.204.13  The ABCG1 transporter homologue
Example: ABCG1 of Dictyostelium discoideum (Q55DW4) [Slime Molds]
Protein: abcG1 (Q55DW4) - ABC transporter G family member 1 - Dictyostelium discoideum (Social amoeba) - 5 TMS - Membrane / Multi-pass membrane protein
PMIDs: 12456012, 15875012
Pfam: PF01061, PF00005, PF06422

3.A.1.204.14  ABC transporter-like protein ECU11_1340
Example: ECU11_1340 of Encephalitozoon cuniculi [Fungi]
Protein: ECU11_1340 (Q8SQU5) - ABC transporter-like protein ECU11_1340 - Encephalitozoon cuniculi (strain GB-M1) (Microsporidian parasite) - 8 TMS - Membrane / Multi-pass membrane protein
PMIDs: 11719806, 16691553
Pfam: PF00005

3.A.1.204.15  MDR efflux pump, ABCG2a. Exports canonical MDR susbtrates such as calcein-AM, bodipy-verapamil, bodipy-vinblastine and mitoxantrone (Gokirmak et al. 2012).
Example: ABCG2a of Stronglycentrotus purpuratus [Animals]
Substrates: mitoxantrone
Protein: LOC578540 (I0DHI9) - ATP-binding cassette transporter subfamily G member 2a - Strongylocentrotus purpuratus (Purple sea urchin) - 6 TMS

3.A.1.204.16  Half ABC transporter, ABCG10. Secretes isoflavinoids including precursors of the phytoalexin, medicarpin (Banasiak et al. 2013).
Example: ABCG10 of Medicago truncatula 3.A.1.205: The Pleiotropic Drug Resistance (PDR) Family (ABCG) [Plants]
Substrates: isoflavonoid
Protein: G7LE38 - ABC transporter G family member - Medicago truncatula (Barrel medic) - 6 TMS

3.A.1.204.17  Scarlet. Part of a membrane-spanning permease system necessary for the transport of pigment precursors into pigment cells responsible for eye color. The scarlet and white (TC# 3.A.1.204.1) complex probably transports a metabolic intermediate (such as 3-hydroxy kynurenine) from the cytoplasm into the pigment granules (Tearle et al. 1989). These proteins are located in the membranes of pigment granules within pigment cells and retinula cells of the compound eye (Mackenzie et al. 2000). Knockouts of scarlet in the noctuid moth, Helicoverpa armigera, are viable and produce pigmentless first instar larvae and yellow adult eyes lacking xanthommatin (Khan et al. 2017).
Example: Scarlet of Drosophila melanogaster [Eukaryota, Metazoa]
Substrates: 3-hydroxykynurenine
Protein: st (P45843) - Protein scarlet - Drosophila melanogaster (Fruit fly) - 8 TMS - Membrane / Multi-pass membrane protein

3.A.1.204.18  Brown. Part of a membrane-spanning permease system necessary for the transport of pigment precursors into pigment cells responsible for eye color. Brown and white (TC# 3.A.1.204.1) dimerize for the transport of guanine (Campbell and Nash 2001). Knockouts of brown in the noctuid moth, Helicoverpa armigera, show no phenotypic effects on viability or pigmentation (Khan et al. 2017).
Example: Brown of Drosophila melanogaster [Eukaryota, Metazoa]
Substrates: guanine
Protein: bw (P12428) - Protein brown - Drosophila melanogaster (Fruit fly) - 7 TMS - Membrane / Multi-pass membrane protein

3.A.1.204.19  ABC transporter G family member 3, ABCG3; ABCG.3. Also called the white-brown complex homologue protein 3, WBC3, of 730 aas. Homologue of animal eye pigment precursor uptake porters. The white, scarlet (TC# 3.A.1.204.17), and brown (3.A.1.204.18) genes of Drosophila melanogaster encode ABC transporter proteins involved with the uptake and storage of metabolic precursors to the red and brown eye colour pigments (Mackenzie et al. 2000). May also transport sesquiterpenes, defensive agents or pheromones. (Lefèvre and Boutry 2018).
Example: ABCG3 of Arabidopsis thaliana [Eukaryota, Viridiplantae]
Protein: ABCG3 (Q9ZUU9) - ABC transporter G family member 3 - Arabidopsis thaliana (Mouse-ear cress) - 8 TMS

3.A.1.204.20  ATP-binding cassette sub-family G member 4, ABCG4, half transporter of 646 aas. ABCG4 can form homodimers, but also heterodimers with its closest relative, ABCG1. Both the full-length and the short isoforms of ABCG1 can dimerize with ABCG4, whereas the ABCG2 multidrug transporter is unable to form a heterodimer with ABCG4 (Hegyi and Homolya 2016). ABCG4 is predominantly localized to the plasma membrane. AbcG4 acts in concert with ABCA1, ABCB1 and ABCG2 to efflux amyloid-β peptide (Aβ) from the brain across the blood-brain barrier (BBB) (Kuai et al. 2018). It is involved in macrophage lipid homeostasis (Sakamoto et al. 2019).
Example: ABCG4 of Homo sapiens [Eukaryota, Metazoa]
Substrates: amyloid-beta
Protein: ABCG4 (Q9H172) - ATP-binding cassette sub-family G member 4 - Homo sapiens (Human) - 8 TMS - Membrane / Multi-pass membrane protein

3.A.1.204.21  Pigment precursor transporter of 644 aas, Ok. In the noctuid moth, Helicoverpa armigera, Ok transports precursors from the cytoplasm into the pigment granules. Knockouts of Ok are viable and produce translucent larval cuticle and black eyes (Khan et al. 2017).
Example: Ok of Bombyx mori [Eukaryota, Metazoa]
Protein: S6BKX3 - Bm-ok protein - Bombyx mori (Silk moth) - 9 TMS

3.A.1.204.22  Root heterodimeric half ABCG subfamily lipid exporter, STR (817 aas)/STR2 (727 aas). Each protein has an ATPase domain followed by a 6 TMS membrane domain. Exports lipids made from RAM2 (glycerol-3-phosphate acyltransferase)-catalyzed monoacylglycerols, allowing accumulation of extracellular lipids, possibly 2-monopalmitin (Luginbuehl et al. 2017). Found in the peri-arbuscular membrane and required for colonization by mutualistic mycorrhizal and parasitic fungi (Jiang et al. 2017). Arbuscular mycorrhizal (AM) fungi facilitate plant uptake of mineral nutrients and obtain organic nutrients such as sugars and fatty acids, from the plant, and this ABCG transporter is required to form the symbiosis. Co-overexpressing STR and STR2 led to higher accumulation of extracelular unstaurated lipid polyesters such as cutin monomers (Jiang et al. 2017).
Example: STR/STR2 of Medicago truncatula (Barrel medic) (Medicago tribuloides) [Eukaryota, Viridiplantae]
Substrates: lipid
Proteins: STR (D3GE74) - ABC transporter G family member STR - Medicago truncatula (Barrel medic) (Medicago tribuloides) - 5 TMS; STR2 (A9YWR6) - ABC transporter G family member STR2 - Medicago truncatula (Barrel medic) (Medicago tribuloides) - 6 TMS

3.A.1.204.23  Homo dimeric plasma membrane AbcG1 half ABC transporter of 633 aas and 6 TMSs. Actively exports volatile organic compounds (Benzenoids and phenylpropanoids such as methylbenzoate and benzyl alcohol, major VOC constituents emitted by flowers) from the flower cell cytoplasm to the external environment (Adebesin et al. 2017). May also export alcohol glycosides. Up regulated 100-fold in petunia flowers within the 24 hour period between bud and flower opening stages. Regulated by the ODORANT1 transcription factor (Adebesin et al. 2017).
Example: AbcG1 of Petunia hybrida [Bacteria, Proteobacteria]
Substrates: p-toluate, benzyl alcohol, benzenoid aromatic compound, phenylpropanoid, volatile organic compound
Protein: ABCG1 (H9BZ66) - ABC transporter G family member 1 - Petunia hybrida (Petunia) - 7 TMS

3.A.1.204.24  Wax precursor (cuticular lipid) exporter of 678 aas and 6 TMSs, AbcG13 (Adebesin et al. 2017).
Example: AbcG13 of Arabidopsis thaliana [Eukaryota, Viridiplantae]
Substrates: non-polar lipid, lipid
Protein: ABCG13 (Q9C8J8) - ABC transporter G family member 13 - Arabidopsis thaliana (Mouse-ear cress) - 7 TMS - Membrane / Multi-pass membrane protein

3.A.1.204.25  ABCG6 of 546 aas and 4 TMSs involved in phosholipid trafficing and drug export in Leishmania tarentolae (Gonzalez-Lobato et al. 2016).
Example: ABCG6 of Trypanosoma grayi (C-M) [Eukaryota, Kinetoplastida]
Substrates: phospholipid, drug
Protein: XP_009312686.1 - putative ATP-binding cassette protein - Trypanosoma grayi - 4 TMS

3.A.1.204.26  ABC transporter G family member 26, ABCG.26; AtABCG26 of 685 aas and 6 TMSs. Putative white-brown complex homolog protein 27. May function in vacuolar arsenic accumulation with potential for bioremediation (Potdukhe et al. 2018).
Example: ABCG26 (C-M) of Arabidopsis thaliana (Mouse-ear cress) [Eukaryota, Viridiplantae]
Substrates: arsenic atom
Protein: ABCG26 (Q9LK50.2) - ABC transporter G family member 26 - Arabidopsis thaliana (Mouse-ear cress) - 6 TMS - Membrane / Multi-pass membrane protein